acetyl-CoA:N6-hydroxy-L-lysine 6-acetyltransferase
KEGG reaction R03168

[Equation]
Acetyl-CoA + N6-Hydroxy-L-lysine <=> CoA + N6-Acetyl-N6-hydroxy-L-lysine

[Compounds]
CoA (C00010, C21H36N7O16P3S)
Acetyl-CoA (C00024, C23H38N7O17P3S)
N6-Hydroxy-L-lysine (C01028, C6H14N2O3)
N6-Acetyl-N6-hydroxy-L-lysine (C03955, C8H16N2O4)

[Substrate-product pairs]
CoA / Acetyl-CoA (RC00004)
N6-Hydroxy-L-lysine / N6-Acetyl-N6-hydroxy-L-lysine (RC00865)

[Pathways]
Biosynthesis of various siderophores (map00975)
Metabolic pathways (map01100)
Biosynthesis of secondary metabolites (map01110)
Microbial metabolism in diverse environments (map01120)

[Modules]
Aerobactin biosynthesis, lysine => aerobactin (M00918)

[Enzymes]
N6-hydroxylysine N-acetyltransferase (EC 2.3.1.102)

[Orthologs]
acetyl CoA:N6-hydroxylysine acetyl transferase (iucB, K03896)

[Cross-references]
RHEA: 22391
